MNXR203381: reaction in the MetaNetX namespace

Reaction: ecgonine methyl ester + (E)-cinnamoyl-CoA = cinnamoylcocaine + CoA
Mass and charge balanced.

The same reaction in each source database:
- Rhea 81563: ecgonine methyl ester + (E)-cinnamoyl-CoA = cinnamoylcocaine + CoA
